5-aminolevulinate synthase, nonspecific, mitochondrial (gene ALAS1, UniProt A6QLI6, BMDBP00624)

Organism: Bos taurus
Type: enzyme
EC: 2.3.1.37
General function: Coenzyme transport and metabolism

Reactions:
Glycine + Succinyl-CoA => 5-Aminolevulinic acid + Carbon dioxide
Glycine + Succinyl-CoA => 5-Aminolevulinic acid + Coenzyme A

Pathways:
5-aminolevulinate from glycine: step 1/1; Glycine and Serine Metabolism (SMP0087245); Porphyrin Metabolism (SMP0087243); Porphyrin-containing compound metabolism; Protoporphyrin-IX biosynthesis

Associated metabolites:
Glycine; Succinyl-CoA; 5-Aminolevulinic acid; Pyridoxal 5'-phosphate